MNXR116442: RXN-10660.c

Reaction: O-[S-(3R)-hydroxy-(9Z)-hexadecenoylpantetheine-4'-phosphoryl]-L-serine residue (MNXM10018) = O-[S-(2E,9Z-hexadecadienoylpantetheine)-4'-phosphoryl]-L-serine residue (MNXM13134) + H2O (WATER)
Mass and charge balanced.
EC numbers: 4.2.1.59 (3-hydroxyacyl-[acyl-carrier-protein] dehydratase)

The same reaction in each source database:
- MetaCyc RXN-10660: a (3R,9Z)-3-hydroxyhexadec-9-enoyl-[acp] => a (2E,9Z)-hexadeca-2,9-dienoyl-[acp] + H2O
- ModelSEED rxn21014 (RXN-10660.c): 3-hydroxy-cis-D9-hexaecenoyl-ACPs = H2O + Trans-D3-cis-D9-hexadecenoyl-ACPs
